GLO1 (glyoxalase I)
Signalling relations curated in SPIKE. Organism: Homo sapiens.

Interacts with: IKBKE (Y2H) [PMID 17145710]